Biochemical Mechanisms Associating Alcohol Use Disorders with Cancers
Biochemical Mechanisms Associating Alcohol Use Disorders with Cancers. Francisco D. Rodriguez, et al. Cancers (Basel). 2021 Jul;13(14):3548. PMC8306032, F3

Representation of the metabolic routes affected by an imbalance in the ratio of free coenzymes NAD+/NADH. This imbalance provokes alterations in cell function related to depleted energy state, alteration of DNA repair mechanisms, and the derangement of cell signaling and cell growth with consequent cell death or cell transformation. Dotted arrows indicate several reactions in a metabolic pathway. AA, amino acid; FA, fatty acid; NAMPT, nicotinamide phosphoribosyltransferase, EC 2.4.2.12; NMNAT, nicotinamide mononucleotide adenylyltransferase, EC 2.7,7.1; PARPs, poly(ADP)-ribo. 4.2.30; TDO, tryptophan 2,3-dioxygenase, EC 1.13.11.11 [,,,,,,].

Possible Mus musculus genes, matched automatically to the figure's text: fa, oh, Nampt
